Automatic matches of the figure's words to Homo sapiens gene names (unchecked): IL1B, NLRP3, TLR4, CD14

Caption: Potential mechanisms by which Meisoindigo protects against focal cerebral ischemia-reperfusion injury (CIRI). Activation of the NLRP3 inflammasome and microglia/macrophage polarization strongly influence the immunological cascades triggered by stroke. Meisoindigo reduces the production of inflammatory mediators by inhibiting the activation of the NLRP3 inflammasome and preventing the microglial/macrophage switch from the protective M2 phenotype to the pro-inflammatory M1 phenotype, thereby exerting neuroprotection against ischemic stroke, which may achieve through the inhibition of TLR4/NF-κB signaling pathway in neurons and microglia. In addition, we here found that the NLRP3 inflammasome is mainly expressed in neurons. Therefore, we speculate that the inflammatory mediators released by NLRP3 inflammasome1 activation in neurons may induce neuronal pyroptosis and affect phenotypic polarization in microglia/macrophages.
Paper: Meisoindigo Protects Against Focal Cerebral Ischemia-Reperfusion Injury by Inhibiting NLRP3 Inflammasome Activation and Regulating Microglia/Macrophage Polarization via TLR4/NF-κB Signaling Pathway. Yingze Ye, et al. Front Cell Neurosci. 2019;13:553. PMC6930809, F12
Pathway figure: Potential mechanisms by which Meisoindigo protects against focal cerebral ischemia-reperfusion injury (CIRI)
